Automatic matches of the figure's words to Homo sapiens gene names (unchecked): CLEC12A, LPP, CYP19A1, MICA

Caption: The Cpx response can directly inhibit σE by CpxR binding and repression upstream of the rpoE gene. CpxR directly and potently represses expression of abundant OMPs, including OmpC and OmpF. CpxR also represses OMP synthesis indirectly using OmpR-regulated sRNAs; CpxR does this by inducing MzrA to stimulate the EnvZ/OmpR signal transduction pathway. CpxQ production inhibits synthesis of the σE effector Skp. MicA, RprA, and MicF each interconnect multiple signal transductions systems. Major ESRs are denoted in orange; other signal transduction systems are in black; sRNA products are in blue; gene targets are in grey.
Paper: Envelope stress responses: An interconnected safety net. Marcin Grabowicz, et al. Trends Biochem Sci. ;42(3):232-242. PMC5336467, Figure 4
Pathway figure: Envelope stress responses: An interconnected safety net
